Automatic matches of the figure's words to Homo sapiens gene names (unchecked): ATL3, SIRT3, SIRT1, CPT1A

Caption: A schematic overview depicting ATL III ameliorates NAFLD by activating the AdipoR1-mediated AMPK/SIRT1 pathway. In both HFD-induced NAFLD mouse model and FFAs-induced HepG2 steatosis model, AdipoR1-mediated signaling pathway takes part in the protection roles of ATL III ameliorating NAFLD. Fatty liver induced by 3-month HFD feeding has prominent lipid accumulation with high levels of oxidative stress and fibrosis, which is inhibited by ATL III administration. In FFAs-induced HepG2 steatosis model, ATL III treatment activates AdipoR1-mediated AMPK/SIRT1 pathway. In one hand, ATL III increases SIRT3 and Nrf2 levels, which decreases oxidative stress. In another hand, ATL III increases PGC1 α and CPT1A levels, which contributes to fatty acid oxidation.
Paper: Atractylenolide III ameliorates Non-Alcoholic Fatty Liver Disease by activating Hepatic Adiponectin Receptor 1-Mediated AMPK Pathway. Qian Li, et al. Int J Biol Sci. 2022;18(4):1594-1611. PMC8898375, F10
Pathway figure: Atractylenolide III ameliorates Non-Alcoholic Fatty Liver Disease by activating Hepatic Adiponectin Receptor 1-Mediated AMPK Pathway
